Erythromycin
KEGG drug group DG00436

Class
- Antibacterial
- DG01551  Macrolide antibiotic
- DG01874  14-membered ring macrolide antibiotic
- Metabolizing enzyme substrate
- DG01633  CYP3A/CYP3A4 substrate
- Metabolizing enzyme inhibitor
- DG02852  CYP3A/CYP3A4 inhibitor
- Transporter inhibitor
- DG01622  ABCB1 inhibitor

Members
- D00140  Erythromycin (JP19/USP/INN)  <JP/US>
- D00851  Erythromycin estolate (USP); Erythromycin estorate (JAN)
- D01361  Erythromycin ethylsuccinate (JP19/USP)  <JP/US>
- D02009  Erythromycin lactobionate (JP19/USP)  <JP/US>
- D02184  Erythromycin stearate (JP19/USP)  <JP>
- D02523  Erythromycin acistrate (USAN)
- D02524  Erythromycin gluceptate (USP)
- D02525  Erythromycin propionate (USAN)
- D03098  Berythromycin (USAN/INN)
- D04054  Erythromycin salnacedin (USAN)
- D07909  Erythromycin thiocyanate
- D07910  Erythromycin stinoprate (INN)

Comment
- ATC code: D10AF02 J01FA01 S01AA17
